Reaction: O2 + alpha-Naphthol <-> 2 H2O + Oxidized donor (SABIO-RK)

Trametes polyzona: laccase (EC 1.10.3.2). Source: Substrate specificity of a new laccase from Trametes polyzona WRF03 (PMID 33537494).
  - alpha-Naphthol + O2 => H2O + Oxidized donor; rate law Michaelis-Menten; pH 4.5, 30 °C; Km(alpha-Naphthol) 1.666e-05 M, kcat 1035 s^-1, Vmax 1.568e-05 mol/s, kcat/Km(alpha-Naphthol) 62.13 M^-1 s^-1
unknown prokaryotic organism: laccase (EC 1.10.3.2), C9E886. Source: Molecular cloning and characterization of a novel metagenome-derived multicopper oxidase with alkaline laccase activity and highly soluble expression (PMID 20358193).
  - O2 + alpha-Naphthol => H2O + Oxidized donor; cofactor Cu2+; rate law Michaelis-Menten; recombinant; pH 7.5, 55 °C; kcat/Km(alpha-Naphthol) 2.5e+04 M^-1 s^-1, kcat 35.32 s^-1, Km(alpha-Naphthol) 0.001419 M, concentration(Cu2+) 0.001 M